MNXR153967: Formation of 3-methoxy-acetaminophen in hepatocytes

Reaction: 3-methoxy-acetaminophen (MNXM1091856) + S-adenosyl-L-homocysteine (MNXM1102167) = 3-hydroxy-acetaminophen (MNXM1091879) + S-adenosyl-L-methionine (MNXM1363767)
Not balanced or not checked.
Compounds:
- 3-methoxy-acetaminophen (MNXM1091856; biggM:3meacmp)
- S-adenosyl-L-homocysteine (MNXM1102167; chebi:57856), C14H20N6O5S, charge 0, SMILES NC1=NC=NC2=C1N=CN2[C@@H]1O[C@H](CSCC[C@H]([NH3+])C(=O)[O-])[C@@H](O)[C@H]1O
- 3-hydroxy-acetaminophen (MNXM1091879; biggM:3ohacmp)
- S-adenosyl-L-methionine (MNXM1363767; chebi:59789), C15H23N6O5S, charge 1, SMILES C[S+](CC[C@H]([NH3+])C(=O)[O-])C[C@H]1O[C@@H](N2C=NC3=C2N=CN=C3N)[C@H](O)[C@@H]1O

The same reaction in each source database:
- BiGG 3MEACMPhc (Formation of 3-methoxy-acetaminophen in hepatocytes): S-Adenosyl-L-homocysteine + H+ + 3-methoxy-acetaminophen = S-Adenosyl-L-methionine + 3-hydroxy-acetaminophen
